Lipoprotein biosynthesis (diacylglyceryl transfer) in Stenotrophomonas maltophilia (strain K279a)

Class: Protein modification

Member: Phosphatidylglycerol--prolipoprotein diacylglyceryl transferase, gene lgt (Smlt0812), UniProt B2FPF9, EC 2.5.1.145
  L-cysteinyl-[prolipoprotein] + a 1,2-diacyl-sn-glycero-3-phospho-(1'-sn-glycerol) = an S-1,2-diacyl-sn-glyceryl-L-cysteinyl-[prolipoprotein] + sn-glycerol 1-phosphate + H(+) [RHEA:56712]
  Location: Cell inner membrane; Multi-pass membrane protein
  Function: Catalyzes the transfer of the diacylglyceryl group from phosphatidylglycerol to the sulfhydryl group of the N-terminal cysteine of a prolipoprotein, the first step in the formation of mature lipoproteins.
  Evidence for the pathway: by sequence model
